Purine Conversions in Methanococcus maripaludis
Subsystem of Richards2016 - Genome-scale metabolic reconstruction of Methanococcus maripaludis (iMR539) (BioModels BIOMD0000001099), a genome-scale metabolic model of Methanococcus maripaludis. It holds 19 reactions and 8 genes.

- ATP + Inosine ⇌ ADP + IMP in the cytosol. ATP:inosine 5'-phosphotransferase (EC 2.7.1.73), encoded by MMP0418.
- H2O + NAD + IMP ⇌ H+ + NADH + XMP in the cytosol. IMP:NAD+ oxidoreductase (EC 1.1.1.205), encoded by MMP0133.
- H2O + ATP + L-Glutamine + XMP → H+ + PPi + L-Glutamate + AMP + GMP in the cytosol. Xanthosine-5'-phosphate:L-glutamine amido-ligase (AMP-forming) (EC 6.3.5.2), encoded by MMP0894 and MMP1445.
- ATP + Guanosine ⇌ ADP + GMP in the cytosol. ATP:inosine 5'-phosphotransferase (EC 2.7.1.73), encoded by MMP0418.
- dATP + GMP → dADP + GDP in the cytosol. guanylate kinase (GMP:dATP) (EC 2.7.4.8), no gene assigned.
- ATP + dADP ⇌ ADP + dATP in the cytosol. ATP:nucleoside-diphosphate phosphatransferase (EC 2.7.4.6), encoded by MMP0283.
- L-Aspartate + GTP + IMP → 2 H+ + Phosphate + Adenylosuccinate + GDP in the cytosol. IMP:L-aspartate ligase (GDP-forming) (EC 6.3.4.4), encoded by MMP1432.
- ATP + dUDP ⇌ ADP + dUTP in the cytosol. ATP:nucleoside-diphosphate phosphatransferase (EC 2.7.4.6), encoded by MMP0283.
- ATP + UDP ⇌ ADP + UTP in the cytosol. ATP:nucleoside-diphosphate phosphatransferase (EC 2.7.4.6), encoded by MMP0283.
- ATP + CDP ⇌ ADP + CTP in the cytosol. ATP:nucleoside-diphosphate phosphatransferase (EC 2.7.4.6), encoded by MMP0283.
- ATP + dCDP ⇌ ADP + dCTP in the cytosol. ATP:nucleoside-diphosphate phosphatransferase (EC 2.7.4.6), encoded by MMP0283.
- ATP + IDP ⇌ ADP + ITP in the cytosol. ATP:nucleoside-diphosphate phosphatransferase (EC 2.7.4.6), encoded by MMP0283.
- Adenine + PRPP → PPi + AMP in the cytosol. AMP:pyrophosphate phosphoribosyltransferase (EC 2.4.2.7, 2.4.2.8), encoded by MMP0660.
- ATP + dTDP ⇌ ADP + TTP in the cytosol. ATP:nucleoside-diphosphate phosphatransferase (EC 2.7.4.6), encoded by MMP0283.
- ATP + dGDP ⇌ ADP + dGTP in the cytosol. ATP:nucleoside-diphosphate phosphatransferase (EC 2.7.4.6), encoded by MMP0283.
- ATP + GDP ⇌ ADP + GTP in the cytosol. ATP:nucleoside-diphosphate phosphatransferase (EC 2.7.4.6), encoded by MMP0283.
- H+ + AMP + Triphosphate → ADP + PPi in the cytosol. adenylate kinase (Inorganic triphosphate) (EC 2.7.4.3), no gene assigned.
- ATP + Adenosine → ADP + AMP in the cytosol. ATP:adenosine 5'-phosphotransferase (EC 2.7.1.20, 2.7.1.74), encoded by MMP0418.
- ATP + AMP → 2 ADP in the cytosol. ATP:AMP phosphotransferase (EC 2.7.4.3), encoded by MMP1031.

Genes: MMP0418, MMP0283, MMP0133, MMP0660, MMP1432, MMP0894, MMP1445, MMP1031